Foxa1 (MGI:MGI:1347472)
Organism: Mus musculus
Type: Gene Ontology causal activity model

Annotated activities:
- Foxa1 has DNA binding [direct assay: PMID 15485926]
- Foxa1 has DNA-binding transcription factor activity [direct assay: PMID 10049364]
- Foxa1 has RNA polymerase II cis-regulatory region sequence-specific DNA binding; input Gcg [direct assay: PMID 10049364]
- Foxa1 has chromatin binding; input Pck1 [direct assay: PMID 22780989]
- Foxa1 acts causally upstream of or within positive regulation of neuron differentiation [mutant phenotype: PMID 17596284]
- Foxa1 acts causally upstream of or within secretory columnal luminar epithelial cell differentiation involved in prostate glandular acinus development (occurs in prostate epithelium; results in acquisition of features of duct epithelial cell) [mutant phenotype: PMID 15987773]
- Foxa1 acts causally upstream of or within lung epithelial cell differentiation (occurs in lung; results in acquisition of features of epithelial cell of lung) [genetic interaction: PMID 15668254]
- Foxa1 acts causally upstream of or within epithelial tube branching involved in lung morphogenesis (occurs in lung) [genetic interaction: PMID 15668254]
- Foxa1 acts causally upstream of or within hormone metabolic process [mutant phenotype: PMID 10049364]
- Foxa1 acts causally upstream of or within mesenchymal-epithelial cell signaling (part of prostate gland development; occurs in prostate gland) [genetic interaction: PMID 15987773]
- Foxa1 acts causally upstream of or within glucose homeostasis [mutant phenotype: PMID 10049364]
- Foxa1 acts causally upstream of or within positive regulation of transcription by RNA polymerase II (input Gcg) [direct assay, genetic interaction: PMID 10049364, PMID 15539431]
- Foxa1 acts causally upstream of or within Notch signaling pathway [direct assay: PMID 25446530]
- Foxa1 acts causally upstream of or within anatomical structure formation involved in morphogenesis (results in formation of anatomical entity nucleus pulposus) [genetic interaction: PMID 23383217]
- Foxa1 acts causally upstream of or within regulation of gene expression (occurs in midbrain; occurs in dopaminergic neuron; input Ddc) [genetic interaction: PMID 17596284]
- Foxa1 acts causally upstream of or within positive regulation of smoothened signaling pathway [genetic interaction: PMID 23383217]
- Foxa1 acts causally upstream of or within regulation of transcription by RNA polymerase II [mutant phenotype: PMID 16214823]
- Foxa1 acts causally upstream of or within epithelial cell maturation involved in prostate gland development (occurs in prostate epithelium; results in maturation of secretory cell) [mutant phenotype: PMID 15987773]
- Foxa1 acts causally upstream of or within neuron fate specification (occurs in midbrain; results in specification of dopaminergic neuron) [genetic interaction: PMID 17596284]
- Foxa1 acts causally upstream of or within alveolar secondary septum development [mutant phenotype: PMID 16214823]
- Foxa1 acts causally upstream of or within regulation of gene expression (occurs in dopaminergic neuron; occurs in midbrain; input Neurog2) [genetic interaction: PMID 17596284]
- Foxa1 acts causally upstream of or within regulation of cell cycle (occurs in liver) [mutant phenotype: PMID 22737085]
- Foxa1 acts causally upstream of or within respiratory basal cell differentiation [mutant phenotype: PMID 16214823]
- Foxa1 acts causally upstream of or within regulation of gene expression (occurs in midbrain; occurs in dopaminergic neuron; input Th) [genetic interaction: PMID 17596284]
- Foxa1 acts causally upstream of or within prostate gland stromal morphogenesis [mutant phenotype: PMID 15987773]
- Foxa1 acts causally upstream of or within lung morphogenesis [mutant phenotype: PMID 16214823]
- Foxa1 acts causally upstream of or within prostate gland epithelium morphogenesis [mutant phenotype: PMID 15987773]
- Foxa1 acts causally upstream of or within connective tissue development (results in development of nucleus pulposus) [genetic interaction: PMID 23383217]
- Foxa1 acts causally upstream of or within regulation of gene expression (occurs in midbrain; occurs in dopaminergic neuron; input En1) [genetic interaction: PMID 17596284]
- Foxa1 acts causally upstream of or within regulation of gene expression (occurs in dopaminergic neuron; occurs in midbrain; input Nr4a2) [genetic interaction: PMID 17596284]
- Foxa1 acts causally upstream of or within dorsal/ventral neural tube patterning (occurs in notochord) [genetic interaction: PMID 23383217]
- Foxa1 acts causally upstream of or within tube morphogenesis [mutant phenotype: PMID 15987773]
- Foxa1 acts causally upstream of or within secretory columnal luminar epithelial cell differentiation involved in prostate glandular acinus development (occurs in prostate epithelium; results in acquisition of features of secretory cell) [mutant phenotype: PMID 15987773]
- Foxa1 acts causally upstream of or within epithelial cell maturation involved in prostate gland development (occurs in prostate epithelium; results in maturation of duct epithelial cell) [mutant phenotype: PMID 15987773]
- Foxa1 acts causally upstream of or within regulation of gene expression (occurs in midbrain; occurs in dopaminergic neuron; input Nkx2-2) [genetic interaction: PMID 17596284]
- Foxa1 acts causally upstream of or within negative regulation of transcription by RNA polymerase II [sequence orthology: GO_REF:0000008]
- Foxa1 acts causally upstream of or within lung development (results in development of lung) [genetic interaction: PMID 15668254]
- Foxa1 has sequence-specific DNA binding; occurs in liver [direct assay: PMID 8306889]
- Foxa1 has transcription factor binding [sequence orthology: GO_REF:0000008]
Other statements:
- Foxa1 (located in microvillus (part of intestinal epithelial cell)) [direct assay: PMID 23266329]
- Foxa1 (located in nucleus (part of bladder)) [direct assay: PMID 15389796]
- Foxa1 (located in nucleus (part of cerebellum Purkinje cell layer; part of Purkinje cell)) [direct assay: PMID 15567715]
- Foxa1 (located in nucleus (part of epithelial cell; part of pelvic urethra of male)) [direct assay: PMID 15987773]
- Foxa1 (located in nucleus (part of epithelial cell; part of prostate epithelium)) [direct assay: PMID 15987773]
- Foxa1 (located in nucleus (part of epithelial cell; part of prostate gland)) [direct assay: PMID 15987773]
- Foxa1 (located in nucleus (part of hindgut)) [direct assay: PMID 15567715]
- Foxa1 (located in nucleus (part of liver)) [direct assay: PMID 15567715]
- Foxa1 (located in nucleus (part of liver)) [direct assay: PMID 8306889]
- Foxa1 (located in nucleus (part of lung)) [direct assay: PMID 15567715]
- Foxa1 (located in nucleus (part of pharynx)) [direct assay: PMID 15567715]
- Foxa1 (located in nucleus (part of prostate gland)) [direct assay: PMID 15389796]